Organism: Pyrococcus horikoshii (strain ATCC 700860 / DSM 12428 / JCM 9974 / NBRC 100139 / OT-3)

Member: Digeranylgeranylglyceryl phosphate synthase, gene PH0027, UniProt O57753, EC 2.5.1.42
  sn-3-O-(geranylgeranyl)glycerol 1-phosphate + (2E,6E,10E)-geranylgeranyl diphosphate = 2,3-bis-O-(geranylgeranyl)-sn-glycerol 1-phosphate + diphosphate [RHEA:18109]
  Cofactors: Mg(2+)
  Location: Cell membrane; Multi-pass membrane protein
  Function: Prenyltransferase that catalyzes the transfer of the geranylgeranyl moiety of geranylgeranyl diphosphate (GGPP) to the C2 hydroxyl of (S)-3-O-geranylgeranylglyceryl phosphate (GGGP). This reaction is the second ether-bond-formation step in the biosynthesis of archaeal membrane lipids.
  Evidence for the pathway: by sequence model
Member: Digeranylgeranylglycerophospholipid reductase, gene PH0181, UniProt O57920, EC 1.3.-.-
  a 2,3-bis-O-(geranylgeranyl)-sn-glycerol 1-phospholipid + 8 AH2 => a 2,3-bis-O-phytanyl-sn-glycerol 1-phospholipid + 8 A [RHEA:64376]
  2,3-bis-O-(geranylgeranyl)-sn-glycerol 1-phosphate + 8 AH2 => 2,3-bis-O-(phytanyl)-sn-glycerol 1-phosphate + 8 A [RHEA:64368]
  CDP-2,3-bis-O-(geranylgeranyl)-sn-glycerol + 8 AH2 => CDP-2,3-bis-O-(phytanyl)-sn-glycerol + 8 A [RHEA:84207]
  archaetidylserine + 8 AH2 => 2,3-bis-O-phytanyl-sn-glycero-3-phospho-L-serine + 8 A [RHEA:84215]
  Cofactors: FAD
  Evidence for the pathway: by sequence model
Member: Geranylgeranylglyceryl phosphate synthase, gene PH1124, UniProt O58851, EC 2.5.1.41
  sn-glycerol 1-phosphate + (2E,6E,10E)-geranylgeranyl diphosphate = sn-3-O-(geranylgeranyl)glycerol 1-phosphate + diphosphate [RHEA:23404]
  Cofactors: Mg(2+)
  Location: Cytoplasm
  Function: Prenyltransferase that catalyzes the transfer of the geranylgeranyl moiety of geranylgeranyl diphosphate (GGPP) to the C3 hydroxyl of sn-glycerol-1-phosphate (G1P). This reaction is the first ether-bond-formation step in the biosynthesis of archaeal membrane lipids.
  Evidence for the pathway: by sequence model
Member: CDP-archaeol synthase, gene carS (PH0343), UniProt O58081, EC 2.7.7.67
  2,3-bis-O-(geranylgeranyl)-sn-glycerol 1-phosphate + CTP + H(+) = CDP-2,3-bis-O-(geranylgeranyl)-sn-glycerol + diphosphate [RHEA:25690]
  Cofactors: Mg(2+)
  Location: Cell membrane; Multi-pass membrane protein
  Function: Catalyzes the formation of CDP-2,3-bis-(O-geranylgeranyl)-sn-glycerol (CDP-archaeol) from 2,3-bis-(O-geranylgeranyl)-sn-glycerol 1-phosphate (DGGGP) and CTP. This reaction is the third ether-bond-formation step in the biosynthesis of archaeal membrane lipids.
  Evidence for the pathway: by sequence model
Member: Glycerol-1-phosphate dehydrogenase [NAD(P)+], gene egsA (PH1475), UniProt O59144, EC 1.1.1.261
  sn-glycerol 1-phosphate + NAD(+) = dihydroxyacetone phosphate + NADH + H(+) [RHEA:21412]
  sn-glycerol 1-phosphate + NADP(+) = dihydroxyacetone phosphate + NADPH + H(+) [RHEA:21416]
  Cofactors: Zn(2+)
  Location: Cytoplasm
  Evidence for the pathway: by sequence model

Pathway: glycerophospholipid metabolism (membrane lipid metabolism) in Pyrococcus horikoshii (strain ATCC 700860 / DSM 12428 / JCM 9974 / NBRC 100139 / OT-3).
